Organism: Homo sapiens

Steps in order:

1. CHEK2 is recruited to DNA DSBs
DNA DNA DSBs:p-MRN:p-S1981,Ac-K3016-ATM:KAT5:K63PolyUb-K14,K16,p-S139-H2AFX,Me2K21-HIST1H4A-Nucleosome:p-5T-MDC1:p-S102-WHSC1:RNF8:Zn2+:SUMO1:p-T4827-HERC2:UBE2N:UBE2V2:RNF168:PIAS4:p-S25,S1778-TP53BP1:p-4S,2T-BRCA1-A complex + CHEK2 => DNA DNA DSBs:p-MRN:p-S1981,Ac-K3016-ATM:KAT5:K63PolyUb-K14,K16,p-S139-H2AFX,Me2K21-HIST1H4A-Nucleosome:p-5T-MDC1:p-S102-WHSC1:RNF8:Zn2+:SUMO1:p-T4827-HERC2:UBE2N:UBE2V2:RNF168:PIAS4:p-S25,S1778-TP53BP1:p-4S,2T-BRCA1-A complex:CHEK2
Compartment: nucleoplasm
CHEK2 (CHK2, Cds1) is recruited to DNA double-strand breaks (DSBs) mainly through its interaction with TP53BP1 (53BP1) (Wang et al. 2002), but BRCA1 also contributes to CHEK2 recruitment (Wilson and Stern 2008).
Where:
  DNA DNA DSBs:p-MRN:p-S1981,Ac-K3016-ATM:KAT5:K63PolyUb-K14,K16,p-S139-H2AFX,Me2K21-HIST1H4A-Nucleosome:p-5T-MDC1:p-S102-WHSC1:RNF8:Zn2+:SUMO1:p-T4827-HERC2:UBE2N:UBE2V2:RNF168:PIAS4:p-S25,S1778-TP53BP1:p-4S,2T-BRCA1-A complex = complex of DNA DNA DSBs:p-MRN:p-S1981,Ac-K3016-ATM:KAT5:K63PolyUb-K14,K16,p-S139-H2AFX,Me2K21-HIST1H4A-Nucleosome:p-5T-MDC1:p-S102-WHSC1:RNF8:Zn2+:SUMO1:p-T4827-HERC2:UBE2N:UBE2V2:RNF168:PIAS4:p-S25,S1778-TP53BP1, p-4S,2T-BRCA1-A Complex
  DNA DNA DSBs:p-MRN:p-S1981,Ac-K3016-ATM:KAT5:K63PolyUb-K14,K16,p-S139-H2AFX,Me2K21-HIST1H4A-Nucleosome:p-5T-MDC1:p-S102-WHSC1:RNF8:Zn2+:SUMO1:p-T4827-HERC2:UBE2N:UBE2V2:RNF168:PIAS4:p-S25,S1778-TP53BP1 = complex of p-S25,S1778-TP53BP1, DNA DSBs:p-MRN:p-S1981,Ac-K3016-ATM:KAT5:K63PolyUb-K14,K16,p-S139-H2AFX,Me2K21-HIST1H4A-Nucleosome:p-5T-MDC1:p-S102-WHSC1:RNF8:Zn2+:SUMO1:p-T4827-HERC2:UBE2N:UBE2V2:RNF168:PIAS4
  p-S25,S1778-TP53BP1: with O-phospho-L-serine at 25, O-phospho-L-serine at 1778
  DNA DSBs:p-MRN:p-S1981,Ac-K3016-ATM:KAT5:K63PolyUb-K14,K16,p-S139-H2AFX,Me2K21-HIST1H4A-Nucleosome:p-5T-MDC1:p-S102-WHSC1:RNF8:Zn2+:SUMO1:p-T4827-HERC2:UBE2N:UBE2V2:RNF168:PIAS4 = complex of DNA DSBs:p-MRN:p-S1981,Ac-K3016-ATM:KAT5:K63PolyUb-K14,K16,p-S139-H2AFX,Me2K21-HIST1H4A-Nucleosome:p-5T-MDC1:p-S102-WHSC1, RNF8:Zn2+:SUMO1:p-T4827-HERC2:UBE2N:UBE2V2, PIAS4, RNF168
  DNA DSBs:p-MRN:p-S1981,Ac-K3016-ATM:KAT5:K63PolyUb-K14,K16,p-S139-H2AFX,Me2K21-HIST1H4A-Nucleosome:p-5T-MDC1:p-S102-WHSC1 = complex of p-S102-WHSC1 (NSD2), DNA DSBs:p-MRN:p-S1981,Ac-K3016-ATM:KAT5:K63PolyUb-K14,K16,p-S139-H2AFX,Me2K21-HIST1H4A-Nucleosome:p-5T-MDC1
  p-S102-WHSC1 (NSD2): with O-phospho-L-serine at 102
  DNA DSBs:p-MRN:p-S1981,Ac-K3016-ATM:KAT5:K63PolyUb-K14,K16,p-S139-H2AFX,Me2K21-HIST1H4A-Nucleosome:p-5T-MDC1 = complex of p-5T-MDC1 homodimer, DNA DSBs:p-MRN:p-S1981,Ac-K3016-ATM:KAT5:K63PolyUb-K14,K16,p-S139-H2AFX,Me2K21-HIST1H4A-Nucleosome
  p-5T-MDC1 homodimer = complex of 2 p-5T-MDC1
  p-5T-MDC1: with O-phospho-L-threonine at 4, O-phospho-L-threonine at 699, O-phospho-L-threonine at 719, O-phospho-L-threonine at 752, O-phospho-L-threonine at 765
  DNA DSBs:p-MRN:p-S1981,Ac-K3016-ATM:KAT5:K63PolyUb-K14,K16,p-S139-H2AFX,Me2K21-HIST1H4A-Nucleosome = complex of DNA DSB:p-MRN:p-S1981,Ac-K3016-ATM:KAT5, K63PolyUb:K14,K16,p-S139-H2AFX,Me2K21-HIST1H4A-Nucleosome
  DNA DSB:p-MRN:p-S1981,Ac-K3016-ATM:KAT5 = complex of KAT5, DNA DSBs:p-MRN, p-S1981,Ac-K3016-ATM
  DNA DSBs:p-MRN = complex of DNA double-strand break ends, p-MRN
  p-MRN = complex of MRE11A, p-S343-NBN, RAD50
  p-S343-NBN: with O-phospho-L-serine at 343
  p-S1981,Ac-K3016-ATM: with O-phospho-L-serine at 1981, N6-acetyl-L-lysine at 3016
  K63PolyUb:K14,K16,p-S139-H2AFX,Me2K21-HIST1H4A-Nucleosome = complex of 2 Me2K21-HIST1H4 (H4C1), 2 Histone H2B, 2 HIST3H3 (H3-4), 2 Ub,gamma-H2AX
  Me2K21-HIST1H4 (H4C1): with N6,N6-dimethyl-L-lysine at 21
  Histone H2B = any of HIST1H2BK, HIST3H2BB, HIST1H2BA (H2BC1), HIST1H2BC (H2BC4), HIST1H2BD (H2BC5), HIST1H2BL, HIST1H2BN, HIST1H2BM, HIST1H2BB (H2BC3), HIST1H2BH (H2BC9), HIST1H2BO, HIST2H2BE, HIST1H2BJ, H2BFS (H2BC12L)
  Ub,gamma-H2AX: with O-phospho-L-serine at 140, ubiquitinylated lysine at 14, ubiquitinylated lysine at 16
  RNF8:Zn2+:SUMO1:p-T4827-HERC2:UBE2N:UBE2V2 = complex of RNF8:Zn2+:SUMO1:p-T4827-HERC2, UBC13:MMS2
  RNF8:Zn2+:SUMO1:p-T4827-HERC2 = complex of RNF8:Zn2+, p-T4827,SUMO1-HERC2
  RNF8:Zn2+ = complex of 2 Zn2+, 2 RNF8
  p-T4827,SUMO1-HERC2: with sumoylated lysine, O-phospho-L-threonine at 4827
  UBC13:MMS2 = complex of UBE2N(1-152), UBE2V2
  p-4S,2T-BRCA1-A Complex = complex of BRCC3, UIMC1, p-S1387,S1423,S1457,S1524-BRCA1:p-T714,T734-BARD1, p-S406-ABRA1 (ABRAXAS1), BRE (BABAM2), BABAM1
  p-S1387,S1423,S1457,S1524-BRCA1:p-T714,T734-BARD1 = any of K6PolyUb,p-5S-BRCA1:K6PolyUb,p-2T-BARD1, p-S1387,S1423,S1457,S1524-BRCA1:p-T714,T734-BARD1
  K6PolyUb,p-5S-BRCA1:K6PolyUb,p-2T-BARD1 = complex of K6PolyUb,p-T714,T734-BARD1, K6PolyUb,p-S1387,S1423,S1457,S1524-BRCA1
  K6PolyUb,p-T714,T734-BARD1: with ubiquitinylated lysine, O-phospho-L-threonine at 714, O-phospho-L-threonine at 734
  K6PolyUb,p-S1387,S1423,S1457,S1524-BRCA1: with ubiquitinylated lysine, O-phospho-L-serine at 1387, O-phospho-L-serine at 1423, O-phospho-L-serine at 1457, O-phospho-L-serine at 1524
  p-S406-ABRA1 (ABRAXAS1): with O-phospho-L-serine at 406
  DNA DNA DSBs:p-MRN:p-S1981,Ac-K3016-ATM:KAT5:K63PolyUb-K14,K16,p-S139-H2AFX,Me2K21-HIST1H4A-Nucleosome:p-5T-MDC1:p-S102-WHSC1:RNF8:Zn2+:SUMO1:p-T4827-HERC2:UBE2N:UBE2V2:RNF168:PIAS4:p-S25,S1778-TP53BP1:p-4S,2T-BRCA1-A complex:CHEK2 = complex of DNA DNA DSBs:p-MRN:p-S1981,Ac-K3016-ATM:KAT5:K63PolyUb-K14,K16,p-S139-H2AFX,Me2K21-HIST1H4A-Nucleosome:p-5T-MDC1:p-S102-WHSC1:RNF8:Zn2+:SUMO1:p-T4827-HERC2:UBE2N:UBE2V2:RNF168:PIAS4:p-S25,S1778-TP53BP1:p-4S,2T-BRCA1-A complex, CHEK2
Evidence (PubMed): 12364621, 19001859
Follows, from another pathway: Phosphorylation of BRCA1-A complex at multiple sites by ATM
Followed by: step 2

2. Phosphorylation and activation of CHEK2 by ATM
DNA DNA DSBs:p-MRN:p-S1981,Ac-K3016-ATM:KAT5:K63PolyUb-K14,K16,p-S139-H2AFX,Me2K21-HIST1H4A-Nucleosome:p-5T-MDC1:p-S102-WHSC1:RNF8:Zn2+:SUMO1:p-T4827-HERC2:UBE2N:UBE2V2:RNF168:PIAS4:p-S25,S1778-TP53BP1:p-4S,2T-BRCA1-A complex:CHEK2 + ATP => ADP + p-T68-CHEK2 + DNA DNA DSBs:p-MRN:p-S1981,Ac-K3016-ATM:KAT5:K63PolyUb-K14,K16,p-S139-H2AFX,Me2K21-HIST1H4A-Nucleosome:p-5T-MDC1:p-S102-WHSC1:RNF8:Zn2+:SUMO1:p-T4827-HERC2:UBE2N:UBE2V2:RNF168:PIAS4:p-S25,S1778-TP53BP1:p-4S,2T-BRCA1-A complex
Compartment: nucleoplasm
Enzyme or catalyst: DNA DNA DSBs:p-MRN:p-S1981,Ac-K3016-ATM:KAT5:K63PolyUb-K14,K16,p-S139-H2AFX,Me2K21-HIST1H4A-Nucleosome:p-5T-MDC1:p-S102-WHSC1:RNF8:Zn2+:SUMO1:p-T4827-HERC2:UBE2N:UBE2V2:RNF168:PIAS4:p-S25,S1778-TP53BP1:p-4S,2T-BRCA1-A complex:CHEK2, protein serine/threonine kinase activity (active unit: p-S1981,Ac-K3016-ATM) (EC 2.7.11.-)
Activated ATM phosphorylates CHEK2 (CHK2, Cds1) on threonine residue T68 (Matsuoka et al. 2000, Melchionna et al. 2000). The presence of BRCA1 and TP53BP1 positively regulates ATM-mediated phosphorylation of CHEK2 (Wang et al. 2002, Foray et al. 2003). ATM-mediated phosphorylation causes formation of CHEK2 dimers and dissociation of CHEK2 from chromatin (Li and Stern 2005).
Where:
  p-T68-CHEK2: with O-phospho-L-threonine at 68
Evidence (PubMed): 12364621, 12773400, 11025670, 16150728, 10973490
Followed by: step 3
Leads on, in another pathway, to: Phosphorylation of CDC25A by CHEK2

3. p-T68-CHEK2 dimerizes
2 p-T68-CHEK2 => p-T68-CHEK2 dimer
Compartment: nucleoplasm
ATM-mediated phosphorylation of CHEK2 (CHK2, Cds1) on threonine residue T68 promotes formation of transitional CHEK2 homodimers primarily through intermolecular interactions of FHA domains and phospho-T68 residues of two CHEK2 protomers (Cai et al. 2009).
Where:
  p-T68-CHEK2 dimer = complex of 2 p-T68-CHEK2
Evidence (PubMed): 19782031
Followed by: step 4

4. p-T68-CHEK2 autophosphorylates
p-T68-CHEK2 dimer + 3 ATP => 3 ADP + 2 p-S,3T-CHEK2
Compartment: nucleoplasm
Enzyme or catalyst: p-T68-CHEK2 dimer, protein serine/threonine kinase activity (EC 2.7.11.-)
Upon dimerization, p-T68-CHEK2 protomers trans-autophosphorylate on serine residue S379 (Lovly et al. 2008) and threonine residues T383 and T387 (Lee et al. 2001). Autophosphorylation leads to dissociation of CHEK2 dimers into active CHEK2 monomers (Cai et al. 2009).
Where:
  p-S,3T-CHEK2: with O-phospho-L-threonine at 68, O-phospho-L-serine at 379, O-phospho-L-threonine at 383, O-phospho-L-threonine at 387
Evidence (PubMed): 11390408, 18644861, 19782031
Leads on, in another pathway, to: Phosphorylation of MDM4 by CHEK2; Phosphorylation of CDC25A by CHEK2; CHEK2 phosphorylates BRCA1; CHEK2 phosphorylates TP53; Phosphorylation of Cdc25C at Ser216 by CHEK2

5. Recruitment and activation of Chk1
ATP + CHEK1 => ADP + p-S317,S345-CHEK1
Compartment: nucleoplasm
Enzyme or catalyst: ATR:ATRIP, protein serine/threonine kinase activity (active unit: ATR) (EC 2.7.11.-)
Chk1 is a checkpoint kinase activated during genotoxic stress. Like ATR, Chk1 is essential for viability in mammals. Targeted gene disruption in mice shows that loss of Chk1 causes peri-implantation embryonic lethality. Even though ATR-ATRIP not bound to ssDNA can phosphorylate Chk1, Chk1 activation is greatly enhanced when recruited to stalled replication forks by physical interaction with a modified form of claspin and the Rad9-Hus1-Rad1 sliding clamp. Activation of Chk1 occurs following phosphorylation of two sites (serine 317 and serine 345). Mutational analysis indicates that modification of both sites is essential for maximal kinase activity, while phosphorylation of only a single site causes only weak activation of Chk1. Following phosphorylation, Chk1 can diffuse away from the complex to further amplify the checkpoint signal. ATR appears to be the primary kinase activating Chk1 as conditions that activate ATR (ultraviolet irradiation or treatment with hydroxyurea) also activate Chk1. Stresses that activate ATM, e.g., ionizing irradiation, do not cause significant Chk1 activation. While the ATR and ATM pathways are distinct, there is interplay between the two. For example, double-strand DNA breaks can be processed in an ATM-dependent manner to generate structures that can cause ATR and hence Chk1 activation. The ATR and ATM pathways also have mechanistic similarities. Analogous to the Chk1 kinase existing downstream of ATR, the Chk2 checkpoint kinase is modified and activated by ATM. Although having distinct structures, Chk1 and Chk2 also have overlapping targets with some substrate sites phosphorylatable by both kinases (e.g., serine 20 of p53).
Where:
  p-S317,S345-CHEK1: with O-phospho-L-serine at 317, O-phospho-L-serine at 345
  ATR:ATRIP = complex of ATRIP, ATR
Evidence (PubMed): 10859164, 16431910, 12766152, 12781359, 15272308, 16360315, 11090622, 11390642, 15190204, 10859163, 15279789
Follows, from another pathway: Recruitment of the 9-1-1 complex to DNA; Activation of claspin
Followed by: step 7
Leads on, in another pathway, to: CHEK1 phosphorylates NEK11; Phosphorylation of CDC25A by CHEK1; Phosphorylation of Wee1 kinase by Chk1; Phosphorylation of Cdc25C at Ser 216 by Chk1; CHEK1 phosphorylates CHEK2-phosphorylated CDC25A

6. ATR phosphorylates TP53
TP53 Tetramer + 4 ATP => 4 ADP + p-S15-TP53 Tetramer
Compartment: nucleoplasm
Enzyme or catalyst: ATR:ATRIP:RPA:3' overhanging ssDNA-DSBs:p-MRN:p-S1981,Ac-K3016-ATM:KAT5:BRCA1-C complex:EXO1,DNA2:BLM,WRN:p-S990,Ac-K1249-BRIP1:RAD17:RFC:RAD9:HUS1:RAD1:RHNO1:TOPBP1, protein serine/threonine kinase activity (active unit: ATR:ATRIP) (EC 2.7.11.-)
ATR, bound to DNA damage sites, phosphorylates TP53 (p53) at serine residue S15. S15 phosphorylation stabilizes TP53 by inhibiting the binding of TP53 to the ubiquitin ligase MDM2 (Tibbetts et al. 1999, Lakin et al. 1999).
Where:
  TP53 Tetramer = complex of 4 TP53
  p-S15-TP53 Tetramer = complex of 4 p-S15-TP53
  p-S15-TP53: with O-phospho-L-serine at 15
  ATR:ATRIP:RPA:3' overhanging ssDNA-DSBs:p-MRN:p-S1981,Ac-K3016-ATM:KAT5:BRCA1-C complex:EXO1,DNA2:BLM,WRN:p-S990,Ac-K1249-BRIP1:RAD17:RFC:RAD9:HUS1:RAD1:RHNO1:TOPBP1 = complex of RHNO1, ATR:ATRIP:RPA:3' overhanging ssDNA-DSBs:p-MRN:p-S1981,Ac-K3016-ATM:KAT5:BRCA1-C complex:EXO1,DNA2:BLM,WRN:p-S990,Ac-K1249-BRIP1, TOPBP1, RAD17:RFC, 9-1-1 complex
  ATR:ATRIP:RPA:3' overhanging ssDNA-DSBs:p-MRN:p-S1981,Ac-K3016-ATM:KAT5:BRCA1-C complex:EXO1,DNA2:BLM,WRN:p-S990,Ac-K1249-BRIP1 = complex of ATR:ATRIP, RPA:3' overhanging ssDNA-DSBs:p-MRN:p-S1981,Ac-K3016-ATM:KAT5:BRCA1-C complex:EXO1,DNA2:BLM,WRN:p-S990,Ac-K1249-BRIP1
  RPA:3' overhanging ssDNA-DSBs:p-MRN:p-S1981,Ac-K3016-ATM:KAT5:BRCA1-C complex:EXO1,DNA2:BLM,WRN:p-S990,Ac-K1249-BRIP1 = complex of 3' overhanging ssDNA-DSBs:p-MRN:p-S1981,Ac-K3016-ATM:KAT5:BRCA1-C complex:EXO1,DNA2:BLM,WRN:p-S990,Ac-K1249-BRIP1, RPA heterotrimer
  3' overhanging ssDNA-DSBs:p-MRN:p-S1981,Ac-K3016-ATM:KAT5:BRCA1-C complex:EXO1,DNA2:BLM,WRN:p-S990,Ac-K1249-BRIP1 = complex of p-S990,Ac-K1249-BRIP1, BRCA1-C complex, 3' overhanging ssDNA-DSBs:p-MRN:p-S1981,Ac-K3016-ATM:KAT5, EXO1,DNA2:BLM,WRN
  p-S990,Ac-K1249-BRIP1: with O-phospho-L-serine at 990, N6-acetyl-L-lysine at 1249
  BRCA1-C complex = complex of p-5S-BRCA1:p-2T-BARD1, p-S327,T847,T859-RBBP8 homotetramer
  p-5S-BRCA1:p-2T-BARD1 = any of p-S988,S1387,S1423,S1457,S1524-BRCA1:p-T714,T734-BARD1, K6PolyUb,p-5S-BRCA1:K6PolyUb,p-2T-BARD1
  p-S988,S1387,S1423,S1457,S1524-BRCA1:p-T714,T734-BARD1 = complex of p-T714,T734-BARD1, p-5S-BRCA1
  p-T714,T734-BARD1: with O-phospho-L-threonine at 714, O-phospho-L-threonine at 734
  p-5S-BRCA1: with O-phospho-L-serine at 988, O-phospho-L-serine at 1387, O-phospho-L-serine at 1423, O-phospho-L-serine at 1457, O-phospho-L-serine at 1524
  p-S327,T847,T859-RBBP8 homotetramer = complex of 4 p-S327,T847,T859-RBBP8
  p-S327,T847,T859-RBBP8: with O-phospho-L-serine at 327, O-phospho-L-threonine at 847, O-phospho-L-threonine at 859
  3' overhanging ssDNA-DSBs:p-MRN:p-S1981,Ac-K3016-ATM:KAT5 = complex of KAT5, 3' overhanging ssDNA-DSBs:p-MRN, p-S1981,Ac-K3016-ATM
  3' overhanging ssDNA-DSBs:p-MRN = complex of 3' overhanging DNA at resected DSB ends, p-MRN
  EXO1,DNA2:BLM,WRN = any of DNA2:BLM:TOP3A:RMI1:RMI2, EXO1:BLM,WRN, DNA2:WRN
  DNA2:BLM:TOP3A:RMI1:RMI2 = complex of dna2 endonuclease, BTRR complex
  BTRR complex = complex of BLM, RMI2, TOP3A, RMI1
  EXO1:BLM,WRN = complex of BLM,WRN, EXO1
  BLM,WRN = any of BLM, WRN
  DNA2:WRN = complex of dna2 endonuclease, WRN
  RPA heterotrimer = complex of RPA2, RPA1, RPA3
  RAD17:RFC = complex of RFC3, RFC5, RFC2, RFC4, RAD17
  9-1-1 complex = complex of RAD9, HUS1, RAD1
  RAD9 = any of RAD9A, RAD9B
Evidence (PubMed): 9925639, 10435622
Follows, from another pathway: ATR activation at DNA DSBs; TP53 forms homotetramers
Followed by: step 7
Leads on, in another pathway, to: PLK3 phosphorylates TP53; CHEK2 phosphorylates TP53

7. CHEK1 phosphorylates TP53
4 ATP + p-S15-TP53 Tetramer => 4 ADP + p-S15,S20-TP53 Tetramer
Compartment: nucleoplasm
Enzyme or catalyst: p-S317,S345-CHEK1, protein serine/threonine kinase activity (EC 2.7.11.-)
CHEK1, activated by ATR-mediated phosphorylation, can phosphorylate TP53 at serine residue S20, resulting in the increased half-life of TP53 (Shieh et al. 2000).
Where:
  p-S15,S20-TP53 Tetramer = complex of 4 p-S15,S20-TP53
  p-S15,S20-TP53: with O-phospho-L-serine at 20, O-phospho-L-serine at 15
Evidence (PubMed): 10673501
Follows, from another pathway: ATM phosphorylates TP53 at S15; Activation of CHEK1 at resected DNA DSBs; Dissociation of the COP1-p53 complex
Leads on, in another pathway, to: TP53 binds the TP53INP1 gene; DYRK2 phosphorylates TP53; TP53 binds the NLRC4 gene; TP53 binds the CASP10 gene; TP53 binds TNFRSF10A,TNFRSF10B,TNFRSF10C,TNFRSF10D genes; TP53 binds POU4F1; TP53 binds the BCL6 gene; TP53 binds the PCBP4 gene; TP53 binds the MDM2 gene; BRD7 binds TP53 and EP300; TP53 binds the TRIAP1 gene; ING2 recruits EP300 to TP53; TP53 binds the BTG2 gene; TP53 and CREBBP bind BNIP3L gene; TP53 binds POU4F2; TP53 binds the PMAIP1 (NOXA) promoter; TP53 binds the RABGGTA gene; TP53 in complex with EP300, PRMT1 and CARM1 binds the GADD45A promoter; TP53 binds the NDRG1 gene promoter; TP53 binds the RGCC gene; TP53 binds the CDKN1A promoter; TP53 binds the complex of JMY, EP300 and TTC5; TP53 binds the PLAGL1 gene; TP53 binds the ARID3A gene; TP53 binds the APAF1 gene promoter; TP53 binds the STEAP3 gene; SMYD2 methylates TP53; TP53 or TP63 binds the GSDME gene; TP53 binds ZNF385A gene; TP53 binds the AIFM2 gene promoter; RNF34 or RFFL ubiquitinates phosphorylated TP53; TP53 binds the PMS2 gene; p53 family members bind ASPP1 or ASPP2; TP53 binds the E2F7 gene; SETD8 methylates TP53; TP53 binds the BID gene promoter; SETD9 methylates TP53; KAT6A and PML bind TP53; TP53 binds the IKBIP gene promoter; TP53 binds the CCNK gene; TP53 binds the CASP6 gene; TP53 and E2F4 bind the CDC25C gene; TP53 binds PPP1R13L; TP53 binds the DDB2 gene; TP53 binds the FANCC gene; TP53 and AP-1 bind the MSH2 promoter; TP53 binds the BCL2L14 gene; TP53INP1 and HIPK2 bind TP53; CK2:FACT phosphorylates TP53; TP53 binds the PRDM1 gene; TP53 binds the PIDD1 gene; NOC2L binds TP53; TP53 binds the PLK3 gene; TP53 or TP63 binds the PERP gene; TP53 binds ZNF385A; TP53 binds the BIRC5 gene; TP53 binds the PLK2 gene; TP53 binds the IGFBP3 gene; TP53 binds the MLH1 gene

Genes (sub-pathways included) (79): ABRAXAS1, ATM, ATR, ATRIP, BABAM1, BABAM2, BARD1, BLM, BRCA1, BRCC3, BRIP1, CCNA1, CCNA2, CCNB1, CDC25C, CDK1, CHEK1, CHEK2, DNA2, EXO1, H2AX, H2BC1, H2BC11, H2BC12, H2BC12L, H2BC13, H2BC14, H2BC15, H2BC17, H2BC21, H2BC26, H2BC3, H2BC4, H2BC5, H2BC9, H3-4, H4C1, HERC2, HUS1, KAT5, MDC1, MRE11, NBN, NSD2, PIAS4, RAD1, RAD17, RAD50, RAD9A, RAD9B, RBBP8, RFC2, RFC3, RFC4, RFC5, RHNO1, RMI1, RMI2, RNF168, RNF8, RPA1, RPA2, RPA3, SFN, TOP3A, TOPBP1, TP53, TP53BP1, UBE2N, UBE2V2, UIMC1, WEE1, WRN, YWHAB, YWHAE, YWHAG, YWHAH, YWHAQ, YWHAZ

Name of the pathway: G2/M DNA damage checkpoint
Reactome R-HSA-69473

Part of: G2/M Checkpoints
Contains the pathways:
- Chk1/Chk2(Cds1) mediated inactivation of Cyclin B:Cdk1 complex

Throughout the cell cycle, the genome is constantly monitored for damage, resulting either from errors of replication, by-products of metabolism or through extrinsic sources such as ultra-violet or ionizing radiation. The different DNA damage checkpoints act to inhibit or maintain the inhibition of the relevant CDK that will control the next cell cycle transition. The G2 DNA damage checkpoint prevents mitotic entry solely through T14Y15 phosphorylation of Cdc2 (Cdk1). Failure of the G2 DNA damage checkpoint leads to catastrophic attempts to segregate unrepaired chromosomes.